KDSR: innate immunity interactions
Curated in InnateDB. Organism: Homo sapiens.

KDSR interacts with EGR1 (physical association; KDSR dna). chromatin immunoprecipitation assay, prostate cancer cell line, PMID 19032775